Organism: Homo sapiens

Steps (the source gives no order; links and order are inferred where one step's product is used by another):

(1) Complex assembly
Reaction: EGF [extracellular region] + ERBB1 (EGFR) -> EGF/EGF-R
Where:
  EGF/EGF-R = complex of EGF, ERBB1 (EGFR)
Leads to: step 2

(2)
Reaction: SHC/GRB2/SOS-1 -> SHC/GRB2/SOS-1 {active}
Enzyme or catalyst: EGF/EGF-R
Where:
  SHC/GRB2/SOS-1 = complex of GRB2, SHC (SHC1), Sos1
  SHC/GRB2/SOS-1 {active} = complex of GRB2, SHC (SHC1), Sos1
Leads to: step 3

(3)
Reaction: RAS (HRAS) + gtp -> RAS (HRAS) {active} + guanosine diphosphate
Enzyme or catalyst: SHC/GRB2/SOS-1 {active}
Leads to: step 4

(4)
Reaction: RAC1 -> RAC1 {active}
Enzyme or catalyst: RAS (HRAS) {active}
Leads to: step 5

(5)
Reaction: MEKK1 (MAP3K1) -> MEKK1 (MAP3K1) {active}
Enzyme or catalyst: RAC1 {active}
Leads to: step 6, step 11, step 9

(6)
Reaction: MKK4 (MAP2K4) -> MKK4 (MAP2K4) {active}
Enzyme or catalyst: MEKK1 (MAP3K1) {active}
Leads to: step 7

(7)
Reaction: p38 (MAPK14) -> p38 (MAPK14) {active}
Enzyme or catalyst: MKK4 (MAP2K4) {active}
Leads to: step 8

(8)
Reaction: NCOR2/SMRT -> NCOR2/SMRT {inactive}
Compartment: nucleus
Enzyme or catalyst: p38 (MAPK14) {active}
Leads to: step 12

(9)
Reaction: MEK1 (MAP2K1) -> MEK1 (MAP2K1) {active}
Enzyme or catalyst: MEKK1 (MAP3K1) {active}
Leads to: step 10

(10)
Reaction: NCOR2/SMRT -> NCOR2/SMRT {inactive}
Compartment: nucleus
Enzyme or catalyst: MEK1 (MAP2K1) {active}
Leads to: step 12

(11)
Reaction: NCOR2/SMRT -> NCOR2/SMRT {inactive}
Compartment: nucleus
Enzyme or catalyst: MEKK1 (MAP3K1) {active}
Leads to: step 12

(12) Transport
Reaction: NCOR2/SMRT {inactive} [nucleus] -> NCOR2/SMRT {inactive} [cytoplasm]

(13) Gene expression
Activated by: PLZF (ZBTB16) [nucleus]
Negative regulators: NCOR2/SMRT [nucleus]

(14) Gene expression
Activated by: T3R [nucleus]
Negative regulators: NCOR2/SMRT [nucleus]
Where:
  T3R = any of thyroid hormone receptor beta (THRB), thyroid hormone receptor alpha (THRA)

(15) Gene expression
Activated by: RXR/RAR [nucleus]
Negative regulators: NCOR2/SMRT [nucleus]
Where:
  RXR/RAR = complex of RXR (RXRA), RAR (RARA)

Members (17): EGF, EGFR, GRB2, HRAS, MAP2K1, MAP2K4, MAP3K1, MAPK14, NCOR2, RAC1, RARA, RXRA, SHC1, SOS1, THRA, THRB, ZBTB16

Name of the pathway: map kinase inactivation of smrt corepressor
BioCarta (as imported by the Pathway Interaction Database) smrtepathway